# surface ligands
Organism: Homo sapiens
Source: GO Intercell, mainclass

Members (76):
- ADIPOQ, AIMP1, AMELX, ANGPTL3, APP, AREG, BMP10, BMP2, C17orf99, C3, CD274, CD40LG, CD80, CD86, CLU, COLEC10, CRIPTO, CRIPTO3, CRLF1, CSPG5, CX3CL1, CXCL10, CXCL12, CXCL9, DPP4, EFNA5, EPO, F2, FASLG, FGF10, FGF22, FGF8, FLT3LG, GFRAL, GREM1, HBEGF, HLA-C, HLA-E, HMGB1, HSP90AB1, ICOSLG, IL12B, IL13, IL17A, IL27, LGALS3, LRPAP1, LRRC32, MICA, MIF
- NDP, NECTIN2, NRROS, PDGFA, PDGFB, PDGFC, PLAU, PVR, SEMA7A, SHH, TGFA, TGFB1, TNF, TNFRSF14, TNFSF18, TNFSF4, ULBP1, ULBP2, VEGFA, WNT1, WNT3A, WNT4, WNT5A, WNT5B, WNT6, WNT7A